Reaction: L-Serine + Tetrahydropteroyl octa-L-glutamate <-> H2O + Glycine + 5,10-Methylenetetrahydropteroyl octa-L-glutamate (SABIO-RK)
MetaNetX Reaction: MNXR172821

Arabidopsis thaliana: glycine hydroxymethyltransferase (EC 2.1.2.1), SHM3 (Q94JQ3). Source: One-carbon metabolism in plants: characterization of a plastid serine hydroxymethyltransferase (PMID 20518745).
  Tetrahydropteroyl octa-L-glutamate + L-Serine => Glycine + H2O + 5,10-Methylenetetrahydropteroyl octa-L-glutamate; rate law Uncompetitive substrate inhibition; recombinant; pH 8.5, 30 °C; Ki(Tetrahydropteroyl octa-L-glutamate) 1.18e-05 ± 2.2e-06 M, kcat/Km(Tetrahydropteroyl octa-L-glutamate) 6e+06 ± 1.17e+06 M^-1 s^-1, kcat 3.3 ± 0.6 s^-1, Km(Tetrahydropteroyl octa-L-glutamate) 5.5e-07 ± 4e-08 M, concentration(L-Serine) 0.0025 M, concentration(Tetrahydropteroyl octa-L-glutamate) 3e-07 to 0.00096 M